DEAF1 (deformed epidermal autoregulatory factor 1 (Drosophila))
Signalling relations curated in SPIKE. Organism: Homo sapiens.

Interacts with: ASCC2 (IP) [PMID 16169070]; INTS1 (Y2H) [PMID 16169070]